Ubiquinone biosynthesis in Burkholderia mallei (strain NCTC 10247)

Class: Cofactor biosynthesis

Member: 3-demethoxyubiquinol 3-hydroxylase, gene coq7 (BMA10247_3222), UniProt A3MR53, EC 1.14.99.60
  a 5-methoxy-2-methyl-3-(all-trans-polyprenyl)benzene-1,4-diol + AH2 + O2 = a 3-demethylubiquinol + A + H2O [RHEA:50908]
  Cofactors: Fe cation
  Location: Cell membrane; Peripheral membrane protein
  Evidence for the pathway: by sequence model
Member: 4-hydroxybenzoate octaprenyltransferase, gene ubiA (BMA10247_2582), UniProt A3MPC2, EC 2.5.1.39
  all-trans-octaprenyl diphosphate + 4-hydroxybenzoate = 4-hydroxy-3-(all-trans-octaprenyl)benzoate + diphosphate [RHEA:27782]
  Cofactors: Mg(2+)
  Location: Cell inner membrane; Multi-pass membrane protein
  Evidence for the pathway: by sequence model
Member: Ubiquinone/menaquinone biosynthesis C-methyltransferase UbiE, gene ubiE (BMA10247_2398), UniProt A3MNT8, EC 2.1.1.163, 2.1.1.201
  a 2-demethylmenaquinol + S-adenosyl-L-methionine = a menaquinol + S-adenosyl-L-homocysteine + H(+) [RHEA:42640]
  a 2-methoxy-6-(all-trans-polyprenyl)benzene-1,4-diol + S-adenosyl-L-methionine = a 5-methoxy-2-methyl-3-(all-trans-polyprenyl)benzene-1,4-diol + S-adenosyl-L-homocysteine + H(+) [RHEA:28286]
  Evidence for the pathway: by sequence model
Regulator: Probable protein kinase UbiB, gene ubiB (BMA10247_2401), UniProt A3MNU1, EC 2.7.-.-
  Location: Cell inner membrane; Single-pass membrane protein
  Function: Is probably a protein kinase regulator of UbiI activity which is involved in aerobic coenzyme Q (ubiquinone) biosynthesis.
